Data on one enzyme class from the literature (BRENDA) (part 2 of 2)
Reaction: isochorismate + 2-oxoglutarate = 5-enolpyruvoyl-6-hydroxy-2-succinyl-cyclohex-3-ene-1-carboxylate + CO2

Subunits:
- dimer or tetramer; Escherichia coli K-12 [Priyadarshi 2009, Dawson 2008]
- homotetramer; Mycobacterium tuberculosis [Bashiri 2020]
- tetramer (dimer of dimer, crystallization data, 4 x 64100, calculated); Bacillus subtilis [Dawson 2010]
- tetramer (x-ray crystallography); Mycobacterium tuberculosis [Jirgis 2016]

Molecular weight:
- 290000 Da (gel filtration); Bacillus subtilis [Dawson 2010]
- 61400 Da (gel filtration); Escherichia coli K-12 [Dawson 2008]
- 62000 Da (SDS-PAGE); Escherichia coli K-12 [Priyadarshi 2009]

pH optimum:
- 7 (assay at); Escherichia coli [Song 2016]
- 7-8 (phosphate buffer); Escherichia coli [Jiang 2007]
- 8 (assay at); Escherichia coli K-12 [Kurutsch 2009]

Thermal stability:
- melting temperature 53°C, melting temperature 57.3°C of protein complex with thiamin diphosphate, melting temperature 54°C of protein complex with 2-oxoglutarate, melting temperature 54.5°C of protein complex with FAD; Escherichia coli K-12 [Priyadarshi 2009]

Stability:
- 2-oxoglutarate improves protein stability; Escherichia coli K-12 [Priyadarshi 2009]
- FAD improves protein stability; Escherichia coli K-12 [Priyadarshi 2009]
- thiamine diphosphate improves protein stability; Escherichia coli K-12 [Priyadarshi 2009]

Storage:
- 4°C, desalting buffer with 50 mM phosphate, 1 mM thiamine diphosphate and 2 mM MgCl2, pH 8.0, 4 weeks, no significant loss of activity; Escherichia coli K-12 [Kurutsch 2009]

Crystal structure:
- apoenzyme and in complex with thiamine diphosphate and Mg2+, sitting drop vapor diffusion method; Mycobacterium tuberculosis [Jirgis 2016]
- crystallization of the apoenzyme and holoenzyme forms of MenD. The apoenzyme crystals are obtained by sitting-drop vapour diffusion with 70% MPD. The crystals are too small to collect diffraction data and a search for better conditions is not successful. Single crystals of the holoenzyme with thiamin diphosphate and Mn2+ as cofactors are obtained by the hanging-drop vapour-diffusion method with 35% ethylene glycol as precipitant. Diffraction data are collected on a cryocooled crystal to a resolution of 2.0 A; Escherichia coli [Sieminska 2005]
- mutant enzyme R395K bound to thiamine diphosphate, hanging drop vapor diffusion method, using 0.2 M ammonium acetate, 0.06 M magnesium formate, 3% (w/v) polyethylene glycol 3350, and 12% (w/v) polyethylene glycol 10000 in 0.1 M Tris-HCl (pH 7.5). Mutant enzyme R395A bound to thiamine diphosphate, hanging drop vapor diffusion method, using 30% (v/v) Jeffamine M-600 (pH 7.0), 11.2% (w/v) polyethylene glycol 3350 and 0.16 M magnesium formate in 0.1 M HEPES (pH 7.5). Mutant enzyme R413A bound to thiamine diphosphate, hanging drop vapor diffusion method, using 0.16 M magnesium formate, 1% (w/v) tacsimate (pH 7.0), 14% (w/v) polyethylene glycol 3350, and 2% (w/v) polyethylene glycol MME 5000 in 0.02 M HEPES (pH 7.0); Escherichia coli [Qin 2018]
- purified recombinant enzyme complexed with its tetrahedral reaction intermediate, X-ray diffraction structure determination and analysis; Escherichia coli [Song 2016]
- sitting and hanging vapor diffusion method, hexagonal complex with thiamine diphosphate and Mn2+; Escherichia coli K-12 [Dawson 2008]
- sitting drop vapor diffusion method, using 0.1 M MOPS/HEPES, pH 7.5, 20% (v/v) glycerol, 8% (w/v) PEG 4000, and a 0.02 M mixture of sodium formate, ammonium acetate, sodium citrate tribasic dihydrate, sodium oxamate, and potassium sodium tartrate tetrahydrate; Mycobacterium tuberculosis [Bashiri 2020]
- tetragonal crystal form; Escherichia coli K-12 [Priyadarshi 2009]
- to 2.35 A resolution, in complex with thiamine diphosphate and Mn2+. basic residues Arg32, Arg106, Arg409, Arg428, and Lys299 interact with carboxylate and hydroxyl groups to align substrates for catalysis in combination with a cluster of the non-polar residues Ile489, Phe490, and Leu493 on one side of the active site. Arg409 plays a significant role in binding both substrates while Arg428 contributes mainly to binding of 2-oxoglutarate. Arg32 and in particular Arg106 are critical for recognition of isochorismate; Bacillus subtilis [Dawson 2010]

Cloning:
- expressed in Escherichia coli BL21(DE3) cells; Escherichia coli [Qin 2018]
- expressed in Mycobacterium smegmatis mc2 4,517 cells; Mycobacterium tuberculosis [Bashiri 2020]
- expressed in Mycobacterium smegmatis strain mc24517; Mycobacterium tuberculosis [Jirgis 2016]
- expression in Escherichia coli BL21; Escherichia coli K-12 [Kurutsch 2009]
- overexpression in Escherichia coli BL21; Escherichia coli K-12 [Priyadarshi 2009]

Purification:
- DEAE column chromatography and Sephacryl S-200 gel filtration; Escherichia coli [Qin 2018]
- first step His-Trap chromatography, second step ion-exchange chromatography with Q column, third step chromatography with Superdex column; Escherichia coli K-12 [Priyadarshi 2009]
- gel permeation chromatography; Escherichia coli K-12 [Kurutsch 2009]
- HisTrap column chromatography and Superdex S200 gel filtration; Mycobacterium tuberculosis [Bashiri 2020]
- IMAC column chromatography and gel filtration; Mycobacterium tuberculosis [Jirgis 2016]
- Ni2+ affinity column, size-exclusion column; Escherichia coli K-12 [Dawson 2008]

Enzyme: EC 2.2.1.9: 2-succinyl-5-enolpyruvyl-6-hydroxy-3-cyclohexene-1-carboxylic-acid synthase.
Names used:
- (1R,2S,5S,6S)-2-succinyl-5-enolpyruvyl-6-hydroxy-3-cyclohexene-1-carboxylate synthase; Escherichia coli [Song 2016]
- (1R,2S,5S,6S)-2-succinyl-5-enolpyruvyl-6-hydroxycyclohex-3-ene-1-carboxylate synthase; Escherichia coli [Fries 2019]
- 2-succinyl-5-enolpyruvyl-6-hydroxy-3-cyclohexadiene-1-carboxylate synthase; Escherichia coli K-12, Mycobacterium tuberculosis [Priyadarshi 2009, Dawson 2008, Bashiri 2020, Jirgis 2016]
- 2-succinyl-5-enolpyruvyl-6-hydroxy-3-cyclohexene-1-carboxylate synthase; Escherichia coli K-12, Escherichia coli [Kurutsch 2009, Qin 2018]
- 2-succinyl-5-enolpyruvyl-6-hydroxy-3-cyclohexene-1-carboxylic acid synthase; Bacillus amyloliquefaciens [Xu 2017]
- EcMenD; Escherichia coli K-12 [Dawson 2008]
- MenD; Escherichia coli, Escherichia coli K-12, Mycobacterium tuberculosis, Bacillus amyloliquefaciens [Sieminska 2005, Jiang 2007, Priyadarshi 2009, Dawson 2008, Kurutsch 2009, Fang 2011, Song 2016, Qin 2018, Fries 2019, Bashiri 2020, Xu 2017, Jirgis 2016]
- Rv0555; Mycobacterium tuberculosis [Bashiri 2020]
- SEPHCHC synthase; Escherichia coli, Mycobacterium tuberculosis, Bacillus amyloliquefaciens [Jiang 2007, Fang 2011, Song 2016, Qin 2018, Fries 2019, Bashiri 2020, Xu 2017]
- SHCHC synthase; Escherichia coli K-12 [Kurutsch 2009]

References:
[Sieminska 2005] Sieminska, E.A.; Macova, A.; Palmer, D.R.; Sanders, D.A. Crystallization and preliminary X-ray analysis of (1R,6R)-2-succinyl-6-hydroxy-2,4-cyclohexadiene-1-carboxylate (SHCHC) synthase (MenD) from Escherichia coli (2005), Acta Crystallogr. Sect. F, 61, 489-492.
[Jiang 2007] Jiang, M.; Cao, Y.; Guo, Z.F.; Chen, M.; Chen, X.; Guo, Z. Menaquinone biosynthesis in Escherichia coli: identification of 2-succinyl-5-enolpyruvyl-6-hydroxy-3-cyclohexene-1-carboxylate as a novel intermediate and re-evaluation of MenD activity (2007), Biochemistry, 46, 10979-10989.
[Priyadarshi 2009] Priyadarshi, A.; Saleem, Y.; Nam, K.H.; Kim, K.S.; Park, S.Y.; Kim, E.E.; Hwang, K.Y. Structural insights of the MenD from Escherichia coli reveal ThDP affinity (2009), Biochem. Biophys. Res. Commun., 380, 797-801.
[Dawson 2008] Dawson, A.; Fyfe, P.K.; Hunter, W.N. Specificity and reactivity in menaquinone biosynthesis: the structure of Escherichia coli MenD (2-succinyl-5-enolpyruvyl-6-hydroxy-3-cyclohexadiene-1-carboxylate synthase) (2008), J. Mol. Biol., 384, 1353-1368.
[Kurutsch 2009] Kurutsch, A.; Richter, M.; Brecht, V.; Sprenger, G.; Müller, M. MenD as a versatile catalyst for asymmetric synthesis (2009), J. Mol. Catal. B, 61, 56-66.
[Fang 2011] Fang, M.; Macova, A.; Hanson, K.L.; Kos, J.; Palmer, D.R. Using substrate analogues to probe the kinetic mechanism and active site of Escherichia coli MenD (2011), Biochemistry, 50, 8712-8721.
[Dawson 2010] Dawson, A.; Chen, M.; Fyfe, P.K.; Guo, Z.; Hunter, W.N. Structure and reactivity of Bacillus subtilis MenD catalyzing the first committed step in menaquinone biosynthesis (2010), J. Mol. Biol., 401, 253-264.
[Song 2016] Song, H.; Dong, C.; Qin, M.; Chen, Y.; Sun, Y.; Liu, J.; Chan, W.; Guo, Z. A thiamine-dependent enzyme utilizes an active tetrahedral intermediate in vitamin K biosynthesis (2016), J. Am. Chem. Soc., 138, 7244-7247 .
[Qin 2018] Qin, M.; Song, H.; Dai, X.; Chen, Y.; Guo, Z. Two active site arginines are critical determinants of substrate binding and catalysis in MenD a thiamine-dependent enzyme in menaquinone biosynthesis (2018), Biochem. J., 475, 3651-3667 .
[Fries 2019] Fries, A.; Mazzaferro, L.S.; Gruening, B.; Bisel, P.; Stibal, K.; Buchholz, P.C.F.; Pleiss, J.; Sprenger, G.A.; Mueller, M. Alteration of the route to menaquinone towards isochorismate-derived metabolites (2019), ChemBioChem, 20, 1672-1677 .
[Bashiri 2020] Bashiri, G.; Nigon, L.V.; Jirgis, E.N.M.; Ho, N.A.T.; Stanborough, T.; Dawes, S.S.; Baker, E.N.; Bulloch, E.M.M.; Johnston, J.M. Allosteric regulation of menaquinone (vitamin K2) biosynthesis in the human pathogen Mycobacterium tuberculosis (2020), J. Biol. Chem., 295, 3759-3770 .
[Xu 2017] Xu, J.; Yan, W.; Zhang, W. Enhancing menaquinone-7 production in recombinant Bacillus amyloliquefaciens by metabolic pathway engineering (2017), RSC Adv., 7, 28527-28534 .
[Jirgis 2016] Jirgis, E.N.; Bashiri, G.; Bulloch, E.M.; Johnston, J.M.; Baker, E.N. Structural views along the Mycobacterium tuberculosis MenD reaction pathway illuminate key aspects of thiamin diphosphate-dependent enzyme mechanisms (2016), Structure, 24, 1167-1177 .